# HTM1-PDI1 exomannosidase complex
Organism: Saccharomyces cerevisiae S288C
Complex Portal accession: CPX-1283

Exomannosidase complex which initiates breakdown of unfolded glycoproteins by trimming the Man8GlcNAc2 glycan to produce Man7GlcNAc2, thus initiating the clearance of these proteins from the endoplasmic reticulum. N-linked Man7GlcNAc2 oligosaccharides serve as a signal for degradation by the Hrd1 ubiquitin ligase complex (CPX-3070).

Gene Ontology: mannosyl-oligosaccharide 1,2-alpha-mannosidase activity (GO:0004571); proteoglycan binding (GO:0043394); positive regulation of endoplasmic reticulum unfolded protein response (GO:1900103); mannoysl-oligosaccharide 1,2-aplha-mannosidase complex (GO:0106055); endoplasmic reticulum lumen (GO:0005788)

Components:
- calcium(2+) (CHEBI:29108)
- PDI1 (Protein disulfide-isomerase, UniProt P17967)
- MNL1 (ER degradation-enhancing alpha-mannosidase-like protein 1, UniProt P38888)

EC: 3.2.1.24
Evidence: physical interaction evidence used in manual assertion (ECO:0000353); intact:EBI-16411837